# Neutrophil cytosol factor 2 (gene NCF2, UniProt P19878, HMDBP01614, locus 1q25); also called 67 kDa neutrophil oxidase factor, NADPH oxidase activator 2, NCF-2, Neutrophil NADPH oxidase factor 2, p67-phox

Organism: Homo sapiens
Type: enzyme
Location: Cytoplasm
General function: Involved in electron carrier activity
Specific function: NCF2, NCF1, and a membrane bound cytochrome b558 are required for activation of the latent NADPH oxidase (necessary for superoxide production)
Domains: SH3_1 (PF00018), PB1 (PF00564), TPR_1 (PF00515)

## Associated metabolites
NADPH

## Gene Ontology
Function: binding

## References
PMID 14702039, PMID 15489334, PMID 16710414, PMID 1692159, PMID 7903171, PMID 12207919, PMID 11278853, PMID 12716910, PMID 11090627, PMID 8286749, PMID 9070911, PMID 10498624, PMID 10598813